LPS-TLR4-NFκB signaling pathway in metabolic disorders
The relationship between vitamin C status, the gut-liver axis, and metabolic syndrome. Maret G. Traber, et al. Redox Biol. 2019 Feb;21:101091. PMC6327911, Fig. 1

LPS-TLR4-NFκB signaling pathway is an established potentiator of TNFα-dependent inflammation in metabolic disorders. NFκB (e.g. p50-p65) is activated by reactive oxygen species (ROS) and by signaling from Toll-like receptor-4 (TLR4), tumor necrosis factor-α (TNF-α) receptor (TNFR), and other receptors (labeled with “?”). Vitamin C is hypothesized to improve gut barrier function to reduce the absorption of endotoxin (LPS), and its consequent signaling via hepatic TLR4. Thus, decreasing LPS will interrupt the cycle of NFκB activation at the intestine and the liver otherwise driven by inflammatory mediators, e.g. TNF-α.

Candidate Homo sapiens genes, from OCR of the figure and alias matching: CHUK, TLR4, IKBKB, NFKBIA, NFKB2, IKBKG, IRF6, TNFRSF1A, NFKB1, RELA, RELB, REL, TNF
